Enzyme: 7-epi-alpha-eudesmol synthase
EC 4.2.3.169
Class: Lyases > Carbon-oxygen lyases > Acting on phosphates
Systematic name: (2E,6E)-farnesyl-diphosphate diphosphate-lyase (cyclizing, 7-epi-alpha-eudesmol-forming)

Reaction
- (2E,6E)-farnesyl diphosphate + H2O = 7-epi-alpha-eudesmol + diphosphate

Reactions in KEGG
- trans,trans-Farnesyl diphosphate + H2O <=> 7-epi-alpha-Eudesmol + Diphosphate (R11834)

Substrates
- (2E,6E)-farnesyl diphosphate; H2O

Products
- 7-epi-alpha-eudesmol; diphosphate

Comment
- The enzyme, found in the bacterium Streptomyces viridochromogenes, is specific for (2E,6E)-farnesyl diphosphate.

Orthologs
- 7-epi-alpha-eudesmol synthase (K28674)

History
- EC 4.2.3.169 created 2017

References
- Rabe P et al. Mechanistic investigations on six bacterial terpene cyclases. Beilstein J Org Chem 12:1839-1850 (2016) PMID:27829890
